Complex: SCF(TIR1) ubiquitin ligase complex, variant CUL2-RBX1B-ASK3
Organism: Arabidopsis thaliana
Complex Portal accession: CPX-1580
Also called: CRL1 complex; Cullin-RING Ligase 1 complex; Cullin-RING ubiquitin Ligase 1 complex; Cullin-Really Interesting New Gene E3 Ligase 1; Cullin-RING E3 ubiquitin ligase 1; SCF-TIR1 ubiquitin-ligase complex
Assembly: Heterotetramer

SCF-TIR1 is a member of the SCF (Skp1-Cullin-F-box) E3 ubiquitin ligase family, which catalyse the last step of ubiquitination cascade, promoting transfer of ubiquitin from an E2 enzyme to form a covalent bond with a substrate lysine. It perceives auxin signal and degrades Aux/IAA transcription repressors.

Properties: CUL2 is elongated and functions as a scaffold in the complex. ASK3 binds to the N-terminal region of CUL2 and acts as an adapter recruiting the F-box protein TIR1 which binds to indole-3-acetic acid (IAA) and the substrate, Aux/IAA transcription repressors. RBX1B binds to the C-terminal cullin-homology domain of CUL2 and recruits E2 enzyme. The leucine-rich repeat domain of TIR1 contains an inositol hexakisphosphate co-factor and recognizes auxin and the Aux/IAA polypeptide substrate through a single surface pocket. Anchored to the base of the TIR1 pocket, auxin binds to a partially promiscuous site. Docked on top of auxin, the Aux/IAA substrate peptide occupies the rest of the TIR1 pocket and completely encloses the hormone-binding site. By filling in a hydrophobic cavity at the protein interface, auxin enhances the TIR1-substrate interactions by acting as a molecular glue.

Gene Ontology: response to auxin (GO:0009733); SCF ubiquitin ligase complex (GO:0019005); auxin-activated signaling pathway (GO:0009734)

Components:
1. myo-inositol hexakisphosphate (CHEBI:17401), 1 copy
2. zinc(2+) (CHEBI:29105), 3 copies
3. TIR1 (Protein TRANSPORT INHIBITOR RESPONSE 1, UniProt Q570C0), 1 copy
4. RBX1B (RING-box protein 1b, UniProt Q9M2B0), 1 copy
5. ASK3 (SKP1-like protein 3, UniProt Q9SL93), 1 copy
6. CUL2 (Cullin-2, UniProt Q9SRZ0), 1 copy

Ligands: indole-3-acetic acid (IAA) (CHEBI:16411)
EC: 2.3.2.27
Evidence: biological system reconstruction evidence based on inference from background scientific knowledge used in manual assertion (ECO:0005547)
References: PMID 21554755, PMID 17410169